N6-L-Threonylcarbamoyladenine in tRNA
KEGG compound C20751
Also called: t6A in tRNA

Properties
Formula: C15H21N6O11P(C5H8O6PR)n(C5H8O6PR)n

Reactions
L-Threonylcarbamoyladenylate + tRNA adenine <=> AMP + N6-L-Threonylcarbamoyladenine in tRNA (R10648, EC 2.3.1.234)
N6-L-Threonylcarbamoyladenine in tRNA + Sulfur donor + 2 S-Adenosyl-L-methionine <=> 2-Methylthio-N6-L-threonylcarbamoyladenine in tRNA + S-Adenosyl-L-homocysteine + L-Methionine + 5'-Deoxyadenosine (R10649, EC 2.8.4.5)
N6-L-Threonylcarbamoyladenine in tRNA + Sulfur donor + S-Adenosyl-L-methionine <=> 2-Thio-N6-L-threonylcarbamoyladenine in tRNA + L-Methionine + 5'-Deoxyadenosine (R10650, EC 2.8.4.5)

Comment
Generic compound in reaction hierarchy

Cross-references
PubChem: 254741219
